Organism: Saccharolobus islandicus (strain M.14.25 / Kamchatka #1) (Sulfolobus islandicus)

Sub-pathway: S-adenosyl-L-methionine from L-methionine
Step 1 of 1: S-adenosylmethionine synthase, gene mat (M1425_1935), UniProt C3MYC2, EC 2.5.1.6
  L-methionine + ATP + H2O = S-adenosyl-L-methionine + phosphate + diphosphate [RHEA:21080]
  Cofactors: Mg(2+)
  Evidence for the pathway: by sequence model

Pathway: S-adenosyl-L-methionine biosynthesis (amino-acid biosynthesis) in Saccharolobus islandicus (strain M.14.25 / Kamchatka #1) (Sulfolobus islandicus).
